Type: protein
Organism: Homo sapiens

Curated causal relations that act on it:
RFX complex (complex: RFXAP, RFXANK, RFX5) increases the expression of [this protein] by transcriptional regulation (indirect).
  Evidence (PMID 11258423; in vitro): The RFX complex is comprised of three proteins – RFX5, RFXB, and RFXAP – all of which are required for expression of MHCII genes In our current studies, we have utilized electrophoretic mobility shift assays to characterize the DNA binding of the RFX5(1–330)2•RFXAP•RFXB complex to the proximal regulatory region from the HLA-DRα gene to gain insight into the DNA binding properties of the RFX complex

Regulated entity: HLA-DQB2
Identifier: P05538
Protein name: HLA class II histocompatibility antigen, DQ beta 2 chain